formaldehyde assimilation I (serine pathway) (MetaCyc pathway; reactions matched in BKMS-react)

- hydroxyphenylpyruvate reductase (EC 1.1.1.237) [Escherichia coli K-12 hcxB]; glyoxylate reductase (EC 1.1.1.26) [Saccharomyces cerevisiae S288C GOR1]; L-lactate dehydrogenase (EC 1.1.1.27) [Homo sapiens LDHAL6A, LDHAL6B, LDHA, LDHB, LDHC; Mus musculus Ldha, Ldhb, Ldhc; Bacillus subtilis subsp. subtilis str. 168 ldh]; D-lactate dehydrogenase (EC 1.1.1.28) [Escherichia coli K-12 ldhA]; glycerate dehydrogenase (EC 1.1.1.29) [Arabidopsis thaliana HPR]; L-serine 3-dehydrogenase (NAD+) (EC 1.1.1.387); 2-hydroxy-3-oxopropionate reductase (EC 1.1.1.60) [Escherichia coli K-12 garR, glxR]; glyoxylate reductase (NADP+) (EC 1.1.1.79) [Homo sapiens GRHPR; Mus musculus Grhpr; Saccharomyces cerevisiae S288C GOR1; Escherichia coli K-12 ghrA, ghrB; Arabidopsis thaliana GLYR1, GLYR2, HPR2, HPR3]; hydroxypyruvate reductase (EC 1.1.1.81) [Homo sapiens GRHPR; Mus musculus Grhpr; Saccharomyces cerevisiae S288C GOR1; Escherichia coli K-12 ghrA, ghrB; Arabidopsis thaliana HPR2, HPR3]; oxaloglycolate reductase (decarboxylating) (EC 1.1.1.92): D-glycerate + NAD+ = hydroxypyruvate + NADH + H+
   note: NADP+ (see R01392); natural substrates
   ids: KEGG R01388; MetaCyc GLYCERATE-DEHYDROGENASE-RXN,HYDROXYPYRUVATE-REDUCTASE-RXN_WOP; SABIO-RK 426,9902; BRENDA BR29292,BS188418_WOP
-  (EC 1.1.1); gluconate 2-dehydrogenase (EC 1.1.1.215) [Escherichia coli K-12 ghrB; Bacillus subtilis subsp. subtilis str. 168 yvcT]; hydroxyphenylpyruvate reductase (EC 1.1.1.237) [Escherichia coli K-12 hcxB]; glyoxylate reductase (EC 1.1.1.26) [Saccharomyces cerevisiae S288C GOR1]; L-lactate dehydrogenase (EC 1.1.1.27) [Homo sapiens LDHAL6A, LDHAL6B, LDHA, LDHB, LDHC; Mus musculus Ldha, Ldhb, Ldhc; Bacillus subtilis subsp. subtilis str. 168 ldh]; glycerate dehydrogenase (EC 1.1.1.29) [Arabidopsis thaliana HPR]; 2-hydroxy-3-oxopropionate reductase (EC 1.1.1.60) [Escherichia coli K-12 garR, glxR]; glyoxylate reductase (NADP+) (EC 1.1.1.79) [Homo sapiens GRHPR; Mus musculus Grhpr; Saccharomyces cerevisiae S288C GOR1; Escherichia coli K-12 ghrA, ghrB; Arabidopsis thaliana GLYR1, GLYR2, HPR2, HPR3]; hydroxypyruvate reductase (EC 1.1.1.81) [Homo sapiens GRHPR; Mus musculus Grhpr; Saccharomyces cerevisiae S288C GOR1; Escherichia coli K-12 ghrA, ghrB; Arabidopsis thaliana HPR2, HPR3]; ketol-acid reductoisomerase (NADP+) (EC 1.1.1.86) [Saccharomyces cerevisiae S288C ILV5; Escherichia coli K-12 ilvC; Arabidopsis thaliana At3g58610; Bacillus subtilis subsp. subtilis str. 168 ilvC]; oxaloglycolate reductase (decarboxylating) (EC 1.1.1.92): D-glycerate + NADP+ = hydroxypyruvate + NADPH + H+
   note: NAD+ (see R01388); natural substrates
   ids: KEGG R01392; MetaCyc HYDROXYPYRUVATE-REDUCTASE-RXN,RXN0-300; SABIO-RK 427; BRENDA BR29341,BS187804
- glycerate 2-kinase (EC 2.7.1.165) [Escherichia coli K-12 garK]: ATP + D-glycerate = ADP + 2-phospho-D-glycerate
   note: natural substrates
   ids: KEGG R08572; MetaCyc GKI-RXN; SABIO-RK 11393; BRENDA BR48991
- L-lactate dehydrogenase (EC 1.1.1.27) [Homo sapiens LDHAL6A, LDHAL6B, LDHA, LDHB, LDHC; Mus musculus Ldha, Ldhb, Ldhc; Bacillus subtilis subsp. subtilis str. 168 ldh]; D-lactate dehydrogenase (EC 1.1.1.28) [Escherichia coli K-12 ldhA]; malate dehydrogenase [NAD(P)+] (EC 1.1.1.299); L-2-hydroxycarboxylate dehydrogenase (NAD+) (EC 1.1.1.337); malate dehydrogenase (EC 1.1.1.37) [Homo sapiens MDH1, MDH2, PHGDH; Mus musculus Mdh1, Mdh2; Saccharomyces cerevisiae S288C MDH2, MDH1, MDH3; Escherichia coli K-12 mdh; Arabidopsis thaliana MDH1, MDH2, MDH3, At1g53240, At3g15020, At3g47520, PMDH1, PMDH2; Bacillus subtilis subsp. subtilis str. 168 mdh]; L-2-hydroxycarboxylate dehydrogenase [NAD(P)+] (EC 1.1.1.375); malate dehydrogenase (oxaloacetate-decarboxylating) (EC 1.1.1.38) [Homo sapiens ME2; Mus musculus Me2; Saccharomyces cerevisiae S288C MAE1; Escherichia coli K-12 maeA; Bacillus subtilis subsp. subtilis str. 168 mleA, maeA, malS]; hydroxypyruvate reductase (EC 1.1.1.81) [Homo sapiens GRHPR; Mus musculus Grhpr; Saccharomyces cerevisiae S288C GOR1; Escherichia coli K-12 ghrA, ghrB; Arabidopsis thaliana HPR2, HPR3]; malate dehydrogenase (NADP+) (EC 1.1.1.82) [Arabidopsis thaliana At5g58330]; 3-isopropylmalate dehydrogenase (EC 1.1.1.85) [Saccharomyces cerevisiae S288C LEU2; Escherichia coli K-12 leuB; Arabidopsis thaliana IMDH1, IMDH2, IMDH3; Bacillus subtilis subsp. subtilis str. 168 leuB]; phosphoglycerate dehydrogenase (EC 1.1.1.95) [Homo sapiens PHGDH; Mus musculus Phgdh; Saccharomyces cerevisiae S288C SER33, SER3; Escherichia coli K-12 serA; Arabidopsis thaliana PGDH1, PGDH2, PGDH3; Bacillus subtilis subsp. subtilis str. 168 serA]; diiodophenylpyruvate reductase (EC 1.1.1.96): (S)-malate + NAD+ = oxaloacetate + NADH + H+
   note: natural substrates
   ids: KEGG R00342; MetaCyc MALATE-DEH-RXN,RXN-10813_WOP; SABIO-RK 113; BRENDA BR29300,BS188027
- malyl-CoA lyase (EC 4.1.3.24): (S)-malyl-CoA = acetyl-CoA + glyoxylate
   note: natural substrates
   ids: KEGG R00473; MetaCyc MALYL-COA-LYASE-RXN; SABIO-RK 905; BRENDA BR3371,BS444081
- succinate-CoA ligase (ADP-forming) (EC 6.2.1.5) [Homo sapiens SUCLG1, SUCLA2; Mus musculus Suclg1, Sucla2; Saccharomyces cerevisiae S288C LSC1, LSC2; Escherichia coli K-12 sucC, sucD; Arabidopsis thaliana At5g08300, At5g23250, At2g20420; Bacillus subtilis subsp. subtilis str. 168 sucC, sucD]; malate-CoA ligase (EC 6.2.1.9) [Homo sapiens SUCLG1, SUCLA2; Mus musculus Suclg1, Sucla2]: ATP + malate + CoA = ADP + phosphate + malyl-CoA
   note: reversible; natural substrates
   ids: KEGG R01256; MetaCyc MALATE--COA-LIGASE-RXN; BRENDA BR92,BS428301
- 3-methyl-2-oxobutanoate hydroxymethyltransferase (EC 2.1.2.11) [Saccharomyces cerevisiae S288C ECM31; Escherichia coli K-12 panB; Arabidopsis thaliana KPHMT1, KPHMT2; Bacillus subtilis subsp. subtilis str. 168 panB];  (EC SPONTANEOUS): Tetrahydrofolate + Formaldehyde <=> 5,10-Methylenetetrahydrofolate + H2O
   note: Non-enzymatic reaction; This reaction is spontaneous; natural substrates
   ids: KEGG R09093; MetaCyc RXN-2881; BRENDA BS320035
- no enzyme assigned: acetyl-CoA + oxidized electron-transfer flavoprotein + NADPH + CO2 + H+ = glyoxylate + propanoyl-CoA + coenzyme A + reduced electron-transfer flavoprotein + NADP+
   note: Please note: this is not a true reaction. Rather, this is a sum of the reactions carried out by a glyoxylate regeneration pathway. Most serine cycle methylotrophic bacteria convert |FRAME: ACETYL-COA| to |FRAME: GLYOX| via the |FRAME: PWY-5741| |CITS: [8704985][11872727]|.; natural substrates, generic, protein
   ids: MetaCyc RXN-2802
- phosphoglycerate mutase (2,3-diphosphoglycerate-dependent) (EC 5.4.2.11) [Homo sapiens PGAM1, PGAM2, PGAM4, BPGM; Mus musculus Pgam1, Pgam2, Bpgm; Saccharomyces cerevisiae S288C GPM1, GPM2, GPM3; Escherichia coli K-12 gpmA; Arabidopsis thaliana gpmA1, gpmA2]; phosphoglycerate mutase (2,3-diphosphoglycerate-independent) (EC 5.4.2.12) [Escherichia coli K-12 gpmI; Arabidopsis thaliana PGM1, PGM2; Bacillus subtilis subsp. subtilis str. 168 gpmI]: 2-phospho-D-glycerate = 3-phospho-D-glycerate
   note: natural substrates
   ids: KEGG R01518; MetaCyc 3PGAREARR-RXN,RXN-15513; SABIO-RK 7641; BRENDA BR17
- phosphopyruvate hydratase (EC 4.2.1.11) [Homo sapiens ENO4, ENO1, ENO3, ENO2; Mus musculus Eno4, Eno1, Eno3, Eno2; Saccharomyces cerevisiae S288C ENO1, ENO2, ERR1, ERR2, ERR3; Escherichia coli K-12 eno; Arabidopsis thaliana ENO1, ENO2, ENO3; Bacillus subtilis subsp. subtilis str. 168 eno]: 2-phospho-D-glycerate = phosphoenolpyruvate + H2O
   note: natural substrates
   ids: KEGG R00658; MetaCyc 2PGADEHYDRAT-RXN; SABIO-RK 8; BRENDA BR3384
- phosphoenolpyruvate carboxylase (EC 4.1.1.31) [Escherichia coli K-12 ppc; Arabidopsis thaliana PPC1, PPC2, PPC3, PPC4]: phosphate + oxaloacetate = phosphoenolpyruvate + HCO3-
   note: natural substrates
   ids: MetaCyc PEPCARBOX-RXN; BRENDA BR290
- glutamine-pyruvate transaminase (EC 2.6.1.15); glycine-oxaloacetate transaminase (EC 2.6.1.35); glycine transaminase (EC 2.6.1.4) [Homo sapiens AADAT; Mus musculus Aadat; Arabidopsis thaliana GGAT1, GGAT2]; alanine-glyoxylate transaminase (EC 2.6.1.44) [Homo sapiens AGXT, AGXT2; Mus musculus Agxt, Agxt2; Saccharomyces cerevisiae S288C AGX1; Arabidopsis thaliana AGT2, AGT3, At3g08860, GGAT1, GGAT2, AGT1]; serine-glyoxylate transaminase (EC 2.6.1.45) [Arabidopsis thaliana AGT1]; serine-pyruvate transaminase (EC 2.6.1.51) [Homo sapiens AGXT; Mus musculus Agxt; Arabidopsis thaliana AGT1]; aromatic-amino-acid-glyoxylate transaminase (EC 2.6.1.60): L-serine + glyoxylate = 3-hydroxypyruvate + glycine
   note: natural substrates
   ids: KEGG R00588; MetaCyc SERINE--GLYOXYLATE-AMINOTRANSFERASE-RXN,SERINE-GLYOXYLATE-AMINOTRANSFERASE-RXN; SABIO-RK 987; BRENDA BR47394
- glycine hydroxymethyltransferase (EC 2.1.2.1) [Homo sapiens SHMT1, SHMT2; Mus musculus Shmt1, Shmt2; Saccharomyces cerevisiae S288C SHM2, SHM1; Escherichia coli K-12 glyA; Arabidopsis thaliana SHM4, SHM5, SHM6, SHM7, SHM1, SHM2, SHM3; Bacillus subtilis subsp. subtilis str. 168 glyA]: 5,10-methylenetetrahydrofolate + glycine + H2O = tetrahydrofolate + L-serine
   note: natural substrates
   ids: KEGG R00945; MetaCyc GLYOHMETRANS-RXN; SABIO-RK 95; BRENDA BR40573
Gene names in square brackets are Swiss-Prot proteins with that EC number.